N-acetylneuraminate degradation in Vibrio campbellii (strain ATCC BAA-1116)

Class: Amino-sugar metabolism

Sub-pathway: D-fructose 6-phosphate from N-acetylneuraminate
Step 5 of 5: Glucosamine-6-phosphate deaminase, gene nagB (VIBHAR_07002), UniProt A7N5W3, EC 3.5.99.6
  alpha-D-glucosamine 6-phosphate + H2O = beta-D-fructose 6-phosphate + NH4(+) [RHEA:12172]
  Regulation: Allosterically activated by N-acetylglucosamine 6-phosphate (GlcNAc6P).
  Evidence for the pathway: by sequence model
